Signal integration following BCR engagement
Does B Cell Receptor Signaling in Chronic Lymphocytic Leukaemia Cells Differ from That in Other B Cell Types?. Joseph R. Slupsky. Scientifica (Cairo). 2014;2014:208928. PMC4102070, F2

Signal integration following BCR engagement. Schematic of distal signaling events following BCR engagement. (a) Phospho-BLNK serves as a scaffold for Grb2, and this acts to prime activation of Sos. Active PKCβ phosphorylates RasGRP3 to facilitate its activation by DAG. The guanine exchange factor function of RasGRP3 converts GDP-Ras to GTP-Ras, which then acts to augment the guanine exchange factor function of Sos. Together RasGRP3 and Sos produce sufficient GTP-Ras to power activation of the MAPK cascade illustrated here by Raf, MEK, and ERK. (b) Active PKCβ acts to phosphorylate CARMA1 to induce assembly of the CARMA1-Bcl10-MALT1 complex. This allows activation of TAK1 which facilitates activation of the NFκB pathway by phosphorylating IKK and of the JNK pathway by phosphorylating MKK4 and MKK7. Active PKCβ also acts in a feedback inhibition loop by phosphorylating Btk on serine 180. This catalyzes the removal of Btk from the plasma membrane away from its substrate, PLCγ2.

Possible Homo sapiens genes, matched automatically to the figure's text: GRB2, BLNK, RASGRP3, BTK, CARMAL, MALT1, PLCG2, LYN
